# (Gal)2 (GalNAc)2 (GlcNAc)1 (LFuc)1
KEGG glycan G06197

Properties
Mass: 1098
Composition: (Gal)2 (GalNAc)2 (GlcNAc)1 (LFuc)1

Cross-references
CCSD
GlyTouCan: G94062FP
JCGGDB: JCGG-STR012258
